Glutathione
Sus scrofa, Comparative Toxicogenomics Database, MeSH D005978

Interactions in context:
- Glutathione inhibits the reaction [Paraquat results in increased expression of AOC1 protein] (PMID 36615853)
- [Glutathione co-treated with Paraquat] results in decreased expression of CYP2B6B mRNA (PMID 36615853)
- Glutathione inhibits the reaction [Paraquat results in increased expression of CYP3A39 mRNA] (PMID 36615853)
- [Glutathione co-treated with Paraquat] results in increased expression of DNAJC7 mRNA (PMID 36615853)
- Glutathione inhibits the reaction [Paraquat results in increased activity of FABP2 protein] (PMID 36615853)
- [Glutathione co-treated with Paraquat] results in increased expression of GCLM mRNA (PMID 36615853)
- [Glutathione co-treated with Paraquat] results in increased expression of GPX4 mRNA (PMID 36615853)
- Glutathione inhibits the reaction [Paraquat results in decreased expression of GSTA1 mRNA] (PMID 36615853)
- [Glutathione co-treated with Paraquat] results in increased expression of GSTA2 mRNA (PMID 36615853)
- GSTP1 protein affects the metabolism of [monobromobimane co-treated with Glutathione] (PMID 14573868)
- [Glutathione co-treated with Paraquat] results in decreased expression of HSP90AA1 mRNA (PMID 36615853)
- Glutathione inhibits the reaction [Cadmium Chloride results in decreased activity of IDH2 protein] (PMID 16785314)
- Glutathione inhibits the reaction [Cadmium results in decreased activity of IDH2 protein] (PMID 16785314)
- Glutathione inhibits the reaction [Paraquat results in increased expression of IFNG mRNA] (PMID 36615853)
- [Glutathione co-treated with Paraquat] results in increased expression of IL10 mRNA (PMID 36615853)
- Glutathione inhibits the reaction [Paraquat results in increased expression of NR1I3 mRNA] (PMID 36615853)
- Glutathione inhibits the reaction [Paraquat results in decreased expression of OCLN protein] (PMID 36615853)
- [Glutathione co-treated with Paraquat] affects the expression of SOD2 mRNA (PMID 36615853)
- Glutathione inhibits the reaction [Paraquat results in decreased expression of TJP1 protein] (PMID 36615853)

Effects on cell and tissue processes:
- Glutathione inhibits the reaction [Paraquat results in increased apoptotic process], in Ileum (PMID 36615853)
- Glutathione inhibits the reaction [cypermethrin results in decreased cortical granule], in Oocytes (PMID 37442269)
- [bisphenol A results in increased detection of oxidative stress] which results in decreased abundance of Glutathione, in Serum (PMID 37999554)
- [bisphenol A results in increased detection of oxidative stress] which results in decreased abundance of Glutathione, in Jejunum (PMID 37999554)
- Cysteine inhibits the reaction [[bisphenol A results in increased detection of oxidative stress] which results in decreased abundance of Glutathione], in Serum (PMID 37999554)
- Cysteine inhibits the reaction [[bisphenol A results in increased detection of oxidative stress] which results in decreased abundance of Glutathione], in Jejunum (PMID 37999554)
- Glutathione inhibits the reaction [[Paraquat results in increased detection of oxidative stress] which results in increased abundance of Malondialdehyde], in Serum (PMID 36615853)
- Glutathione inhibits the reaction [cypermethrin results in decreased endoplasmic reticulum], in Oocytes (PMID 37442269)
- Acetylcysteine inhibits the reaction [[Zearalenone results in increased glutathione metabolic process] which results in decreased abundance of Glutathione], in Oocytes (PMID 26386189)
- [Ammonia results in increased glutathione metabolic process] which results in decreased abundance of Glutathione, in Kidney (PMID 34389318)
- [Cadmium affects glutathione metabolic process] which results in decreased abundance of Glutathione, in Testis (PMID 39630331)
- [[Cadmium Chloride results in increased abundance of Cadmium] which affects glutathione metabolic process] which results in decreased abundance of Glutathione, in Mesentery, Lymph Nodes (PMID 33493553)
- [[Cadmium Chloride results in increased abundance of Cadmium] which affects glutathione metabolic process] which results in decreased abundance of Glutathione, in Groin, Lymph Nodes (PMID 33493553)
- [[Cadmium Chloride results in increased abundance of Cadmium] which affects glutathione metabolic process] which results in decreased abundance of Glutathione, in Submandibular Gland, Lymph Nodes (PMID 33493553)
- [Cyclophosphamide affects glutathione metabolic process] which results in decreased abundance of Glutathione, in Oocytes (PMID 37980972)
- Glutathione inhibits the reaction [[Paraquat affects glutathione metabolic process] which results in increased abundance of Glutathione Disulfide], in Ileum (PMID 36615853)
- [Industrial Waste affects glutathione metabolic process] which results in decreased abundance of Glutathione, in Spleen (PMID 23344983)
- [Industrial Waste affects glutathione metabolic process] which results in increased abundance of Glutathione, in Liver (PMID 21550099)
- [Zearalenone results in increased glutathione metabolic process] which results in decreased abundance of Glutathione, in Oocytes (PMID 26386189)
- Glutathione inhibits the reaction [Iron results in increased lipid catabolic process], in Stomach (PMID 3613839)
- Glutathione inhibits the reaction [cypermethrin affects mitochondrion distribution], in Oocytes (PMID 37442269)
- Glutathione inhibits the reaction [cypermethrin results in increased negative regulation of oocyte maturation], in Oocytes (PMID 37442269)
- Glutathione inhibits the reaction [cypermethrin results in decreased polar body extrusion after meiotic divisions], in Oocytes (PMID 37442269)
- Glutathione inhibits the reaction [cypermethrin results in increased positive regulation of apoptotic process], in Oocytes (PMID 37442269)
- Glutathione inhibits the reaction [cypermethrin results in increased positive regulation of reactive oxygen species biosynthetic process], in Oocytes (PMID 37442269)
- [deoxynivalenol affects regulation of cellular metabolic process] which results in increased abundance of Glutathione, in Intestinal Mucosa, Cell Line (PMID 35307453)
- Glutathione inhibits the reaction [Paraquat results in decreased superoxide dismutase activity], in Serum (PMID 36615853)
